Bipolar disorder: involvement of signaling cascades and AMPA receptor trafficking at synapses
Bipolar disorder: involvement of signaling cascades and AMPA receptor trafficking at synapses. JING DU, et al. Neuron Glia Biol. ;1(3):231-243. PMC2763507, F2

The biosynthetic pathway for glutamate involves synthesis from glucose and the transamination of α-ketoglutarate; however, a small proportion of glutamate is formed more directly from glutamine by glutamine synthetase. The latter is synthesized in glia and, via an active process (requiring ATP), is transported to neurons where glutaminase converts this precursor to glutamate. In astrocytes, glutamine is oxidized to α-ketoglutarate which can also be transported to neurons and participate in glutamate synthesis. Glutamate is either metabolized or it is sequestered and stored in secretory vesicles by vesicular glutamate transporters (VGluTs). Glutamate is then released by a calcium-dependent excitotoxic process. Once released from the presynaptic terminal, glutamate binds to many excitatory amino acid (EAA) receptors, including ionotropic (e.g. AMPA and NMDA) and metabotropic receptors. Presynaptic regulation of glutamate release occurs through metabotropic glutamate receptors (mGluR2/3), which act as autoreceptors. However, these receptors are also located on the postsynaptic element. The action of glutamate is terminated in the synapse by reuptake mechanisms that utilize distinct transporters (GLUTs) which exist on presynaptic nerve terminals and astrocytes. Current data indicate that astrocytic uptake of glutamate might be more important for clearing excess glutamate, raising the possibility that astrocytic loss (as documented in mood disorders) might contribute to deleterious glutamate signaling. It is known that there several intracellular proteins alter the function of glutamate receptors (see diagram).
